MNXR175692: R242-RXN.c

Reaction: cinnamoyl-CoA (MNXM1372621) = 3-phenylpropanoyl-CoA (MNXM8128)
Not balanced or not checked.
Compounds:
- cinnamoyl-CoA (MNXM1372621; chebi:15463), C30H42N7O17P3S, charge 0, SMILES CC(C)(COP(=O)(O)OP(=O)(O)OC[C@H]1O[C@@H](N2C=NC3=C2N=CN=C3N)[C@H](O)[C@@H]1OP(=O)(O)O)[C@@H](O)C(=O)NCCC(=O)NCCSC(=O)C=CC1=CC=CC=C1
- 3-phenylpropanoyl-CoA (MNXM8128; chebi:85676), C30H40N7O17P3S, charge -4, SMILES CC(C)(COP(=O)([O-])OP(=O)([O-])OC[C@H]1O[C@@H](N2C=NC3=C2N=CN=C3N)[C@H](O)[C@@H]1OP(=O)([O-])[O-])[C@@H](O)C(=O)NCCC(=O)NCCSC(=O)CCC1=CC=CC=C1

The same reaction in each source database:
- ModelSEED rxn20689 (R242-RXN.c): 3-phenylpropionyl-CoA = 2 H+ + Cinnamoyl-CoAs
